One subsystem of iECDH1ME8569_1439, a genome-scale metabolic model of Escherichia coli DH1: 10 reactions and 13 genes.
The model file names no subsystems; reactions are grouped by the subsystem or pathway that their identifiers have in BiGG, VMH, KEGG or MetaCyc, so a group may be only a fragment of its pathway.

1. Alanine racemase, EC 5.1.1.1
   L-Alanine <=> D-Alanine  (cytosol)
   Genes: dadX or alr
   Rhea 20252, 20251; KEGG R00401; MetaNetX MNXR95693

2. D-Amino acid dehydrogenase, EC 1.4.99.1
   D-Alanine + Flavin adenine dinucleotide oxidized + H2O => Flavin adenine dinucleotide reduced + Ammonium + Pyruvate  (cytosol)
   Genes: dadA
   MetaNetX MNXR97073

3. L-alanine transaminase, EC 2.6.1.2
   2-Oxoglutarate + L-Alanine <=> L-Glutamate + Pyruvate  (cytosol)
   Genes: yfbQ or yfdZ
   Rhea 19453, 19455; KEGG R00258; MetaNetX MNXR95698

4. Aspartate transaminase, EC 2.6.1.1
   2-Oxoglutarate + L-Aspartate <=> L-Glutamate + Oxaloacetate  (cytosol)
   Genes: aspC
   Rhea 21824, 21827; KEGG R00355; MetaNetX MNXR96079

5. L-asparaginase, EC 3.5.1.38, 3.5.5.4, 3.5.1.1
   L-Asparagine + H2O => L-Aspartate + Ammonium  (periplasm)
   Genes: ansB
   Rhea 21017, 21019; KEGG R00485; MetaNetX MNXR96056

6. Valine-pyruvate aminotransferase, EC 2.6.1.66
   3-Methyl-2-oxobutanoate + L-Alanine => Pyruvate + L-Valine  (cytosol)
   Genes: EcDH1_0138
   Rhea 22915, 22914; KEGG R01215; MetaNetX MNXR105217

7. L-asparaginase, EC 3.5.1.38, 3.5.5.4, 3.5.1.1
   L-Asparagine + H2O => L-Aspartate + Ammonium  (cytosol)
   Genes: ansA or iaaA
   Rhea 21017, 21019; KEGG R00485; MetaNetX MNXR96056

8. Asparagine synthase (glutamine-hydrolysing), EC 6.3.5.4
   L-Aspartate + ATP + L-Glutamine + H2O => AMP + L-Asparagine + L-Glutamate + H+ + Diphosphate  (cytosol)
   Genes: asnB
   Rhea 12231, 12229; KEGG R00578; MetaNetX MNXR96059

9. Asparagine synthetase, EC 6.3.1.1, 6.3.5.4
   L-Aspartate + ATP + Ammonium => AMP + L-Asparagine + H+ + Diphosphate  (cytosol)
   Genes: asnA
   Rhea 11372, 11375; KEGG R00483; MetaNetX MNXR96060

10. L-aspartase, EC 4.3.1.1
   L-Aspartate => Fumarate + Ammonium  (cytosol)
   Genes: aspA
   Rhea 16603, 16604; KEGG R00490; MetaNetX MNXR96099

Genes: dadX, alr, yfbQ, yfdZ, ansA, iaaA, ansB, asnB, asnA, aspA, aspC, dadA, EcDH1_0138

Subsystem: Alanine and Aspartate Metabolism